amorpha-4,11-diene synthase
KEGG ortholog K14178
Symbol: AMS1
EC: 4.2.3.24

[Reactions catalysed]
  trans,trans-Farnesyl diphosphate <=> Amorpha-4,11-diene + Diphosphate (R07630)

[Pathways]
  Sesquiterpenoid and triterpenoid biosynthesis (map00909)
  Biosynthesis of secondary metabolites (map01110)

[Functional classification]
  Enzymes > 4. Lyases > 4.2  Carbon-oxygen lyases > 4.2.3  Acting on phosphates > 4.2.3.24  amorpha-4,11-diene synthase

[Cross-references]
  GO: 0034006

[References]
  Wallaart TE et al. Amorpha-4,11-diene synthase: cloning and functional expression of a key enzyme in the biosynthetic pathway of the novel antimalarial drug artemisinin. Planta 212:460-5 (2001) doi:10.1007/s004250000428
